Reaction: (2S,4S)-2-methyl-2,3,3,4-tetrahydroxytetrahydrofuran = (2S,4S)-2-methyl-2,4-dihydroxydihydrofuran-3-one + H2O
Mass and charge balanced.
Compounds:
- (2S,4S)-2-methyl-2,3,3,4-tetrahydroxytetrahydrofuran (MNXM9412; metacycM:CPD-10776), C5H10O5, charge 0, SMILES C[C@]1(O)OC[C@H](O)C1(O)O
- (2S,4S)-2-methyl-2,4-dihydroxydihydrofuran-3-one (MNXM9413; metacycM:CPD-10775), C5H8O4, charge 0, SMILES C[C@]1(O)OC[C@H](O)C1=O
- H2O (WATER; mnx:WATER), H2O, charge 0, SMILES [H]O[H]

The same reaction in each source database:
- MetaCyc: (2S,4S)-2-methyl-2,4-dihydroxydihydrofuran-3-one + H2O => (2S,4S)-2-methyl-2,3,3,4-tetrahydroxytetrahydrofuran
- ModelSEED: H2O + (2S,4S)-2-methyl-2,4-dihydroxydihydrofuran-3-one = (2S,4S)-2-methyl-2,3,3,4-tetrahydroxytetrahydrofuran

Names: RXN-10018.c

Source identifiers: MetaCyc RXN-10018, ModelSEED rxn20809
MetaNetX MNXR116273
